Organism: Homo sapiens

Regulation collected from pathway and interaction resources:
- TGFBR1 (TGF-beta receptor type-1) acts on [this gene product] [HPRD, PhosphoPoint; PMID 15761153]

Intercellular roles and location: intracellular, transmembrane, transmembrane predicted

Target: NAT8
Identifier: Q9UHE5
Protein name: N-acetyltransferase 8